Relations of Homo sapiens SI in Comparative Toxicogenomics Database, through Pathway Commons

SI is affected by (S)-naringenin; 1,4-phenylenediamine [PMID 16314067]; 1-chloro-2,4-dinitrobenzene [PMID 16314067]; Arsenic Trioxide [PMID 29355690]; L-ascorbic acid [PMID 17639512]; N-[2-(4-bromocinnamylamino)ethyl]isoquinoline-5-sulfonamide [PMID 20229011]; acetylsalicylic acid [PMID 9399670]; aflatoxin B1 [PMID 27153756]; arsenic acid [PMID 29355690]; azaspiracid [PMID 28939011]; berberine [PMID 20229011]; calcitriol [PMID 21592394]; quercetin [PMID 17639512]; testosterone [PMID 21592394].